Organism: Homo sapiens
Source: CollecTRI
Content: signed transcription factor to target gene interactions collected from curated and text-mined resources

Activated targets (1):
- TNF (tumor necrosis factor): CytReg, ExTRI; PMID 23857586

Repressed targets (2):
- IFNB1 (interferon beta 1): CytReg, ExTRI; PMID 23857586
- IL6 (interleukin 6): CytReg; PMID 23857586

Targets with no sign in the literature, counted as activated by default (2):
- CDKN2A (cyclin dependent kinase inhibitor 2A): HTRI; PMID 19340300
- NOTCH1 (notch receptor 1): ExTRI; PMID 18430783

Transcription factor: ZFP64 (ZFP64 zinc finger protein)
